OptFlux repository model iAbaylyiV4: aerobic respiration I (cytochrome c)
Organism: Acinetobacter baylyi ADP1
1 reaction and 13 genes.
The model file names no subsystems; reactions are grouped by the subsystem or pathway that their identifiers have in BiGG, VMH, KEGG or MetaCyc, so a group may be only a fragment of its pathway.

reaction | equation | compartment | EC | gene rule | PMID
nadh dehydrogenase (ubiquinone) | 5 h+ [cytosol] + nadh [cytosol] + ubiquinone(40) [cytosol] -> ubiquinol(40) [cytosol] + nad [cytosol] + 4 h+ [periplasm] | several | - | nuoN [ACIAD0743] and nuoM [ACIAD0742] and nuoL [ACIAD0741] and nuoK [ACIAD0740] and nuoJ [ACIAD0739] and nuoI [ACIAD0738] and nuoH [ACIAD0737] and nuoG [ACIAD0736] and nuoF [ACIAD0735] and nuoE [ACIAD0734] and nuoC [ACIAD0733] and ACIAD_RS03345 [ACIAD0731] and ndhC [ACIAD0730] | -

Genes: nuoN, nuoM, nuoL, nuoK, nuoJ, nuoI, nuoH, nuoG, nuoF, nuoE, nuoC, ACIAD_RS03345, ndhC